NADK (Homo sapiens): relations recorded in PathBank
Pathway Commons derived these pairs by rule from the database's reactions. Any PMIDs belong to those reactions, and may not test the pair.

NADK catalyses a step that follows the step catalysed by ACSS2; GAPDH; GPD1; HSD17B3; ITPK1; LDHA; MDH1; MTHFR; NDUFS2; NDUFS3; NDUFS7; NME6; NOS3; PIK3CA; PKLR [PMID 1896471, 2040271, 3126495, 11594753, 11960989, 15982340 and 3 more]; PRPS1L1; XDH.
NADK catalyses a step that precedes the step catalysed by AK3; ITPK1; ME1; NME6; PIK3CA.